PAIP1 (poly(A) binding protein interacting protein 1)
Signalling relations curated in SPIKE. Organism: Homo sapiens.

- Interacts with: PABPC1 (Y2H) [PMID 9548260, 17145710]